Reaction: UDP + G00015 = UDP-N-acetyl-D-glucosamine + G00014
Not balanced or not checked.
Compounds:
- UDP (MNXM1102130; keggG:G10619)
- G00015 (MNXM4136; keggG:G00015)
- UDP-N-acetyl-D-glucosamine (MNXM736712; keggG:G10610)
- G00014 (MNXM7900; keggG:G00014)

The same reaction in each source database:
- KEGG: UDP-N-acetyl-D-glucosamine + G00014 <=> UDP + G00015

Names: alpha-1,6-mannosyl-glycoprotein 2-beta-N-acetylglucosaminyltransferase
EC numbers: 2.4.1.143 (alpha-1,6-mannosyl-glycoprotein 2-beta-N-acetylglucosaminyltransferase)
Source identifiers: KEGG R05985
MetaNetX MNXR109976
